Tcm F2 (cpd35547) in ModelSEED biochemistry

formula C20H14O8, charge -2, mass 383.334; SMILES CC(=O)c1c(CC(=O)CC(=O)[O-])cc2cc3cc(O)cc(O)c3c([O-])c2c1O; InChIKey DLTRPMJPASSXOO-UHFFFAOYSA-L

Synonyms: tetracenomycin F2

MetaCyc CPD-15936

Formed in:
- 8 H+ + 10 Malonyl-CoA => 2 H2O + 10 CoA + 10 CO2 + Tcm F2 (rxn41919, EC 2.3.1.235)
- 3,5-dioxo-6-[4,5,7-trihydroxy-3-(3-oxobutanoyl)naphthalen-2-yl]hexanoate => H2O + H+ + Tcm F2 (rxn45317)
Consumed in:
- Tcm F2 => H2O + Tetracenomycin F1 (rxn46842, EC 4.2.1.154)